A KEGG ortholog group

Pathways:
  Cornified envelope formation (map04382)
  Cadherin signaling (map04519)

This ortholog is plakophilin 3.
KEGG ortholog K28841
Symbol: PKP3

Genes in model organisms:
  Homo sapiens (human): PKP3
  Mus musculus (house mouse): Pkp3
  Rattus norvegicus (rat): Pkp3
  Danio rerio (zebrafish): pkp3b, pkp3a

References:
  Gosavi P et al. E-cadherin and plakoglobin recruit plakophilin3 to the cell border to initiate desmosome assembly. Cell Mol Life Sci 68:1439-54 (2011) PMID:20859650
  Hong JY et al. A catenin of the plakophilin-subfamily, Pkp3, responds to canonical-Wnt pathway components and signals. Biochem Biophys Res Commun 563:31-39 (2021) PMID:34058472
